Reaction: all-trans-retinal = all-trans-3,4-didehydroretinal
Not balanced or not checked.
Compounds:
- all-trans-retinal (MNXM1364167; chebi:17898), C20H28O, charge 0, SMILES CC1=C(/C=C/C(C)=C/C=C/C(C)=C/C=O)C(C)(C)CCC1
- all-trans-3,4-didehydroretinal (MNXM738227; chebi:28537), C20H26O, charge 0, SMILES CC1=C(/C=C/C(C)=C/C=C/C(C)=C/C=O)C(C)(C)CC=C1

The same reaction in each source database:
- KEGG: Retinal <=> all-trans-Dehydroretinal
- ModelSEED: Retinal = 2 H+ + Retinene 2

Names: R02129

Source identifiers: KEGG R02129, ModelSEED rxn01535
MetaNetX MNXR107325
